Organism: Homo sapiens

Ligands in cell-cell communication lists:
1. CSF3 (Granulocyte colony-stimulating factor): listed by Baccin 2019 (via LIANA), CellCall (via LIANA), CellChatDB (via LIANA), CellChatDB v2, CellPhoneDB (via LIANA), CellPhoneDB v5, CellTalkDB, Cellinker (via LIANA), ConnectomeDB2025, EMBRACE (via LIANA), Guide to Pharmacology (via LIANA), ICELLNET (via LIANA), ICELLNET v2, Kirouac 2010 (via LIANA), LIANA consensus, LRdb, NicheNet v1, NicheNet v2, OmniPath ligrecextra, Pavlicev 2017, Qiao 2014, Ramilowski 2015, connectomeDB2020, iTALK; CSF3 signalling; secreted signaling; KEGG: hsa04060; Signaling by Colony-Stimulating factor; ligand-receptor; Cytokine: type 1; secreted ligand; literature supported; stimulation; PMID 10537111, 10364174, 11091218, 16492764, 15676205, 23331499
2. CSF2 (Granulocyte-macrophage colony-stimulating factor): listed by Baccin 2019 (via LIANA), CellCall (via LIANA), CellTalkDB, Cellinker (via LIANA), HPMR (via LIANA), LIANA consensus, LRdb, NicheNet v1, NicheNet v2, OmniPath ligrecextra, Qiao 2014, Ramilowski 2015, Raredon 2019, connectomeDB2020, iTALK; secreted ligand; literature supported; stimulation; CSF; PMID 11091218, 7691413, 16492764, 9187659, 11468284, 16720384, 23331499
3. CSF1 (Macrophage colony-stimulating factor 1): listed by LIANA consensus, NicheNet v1, NicheNet v2; predicted
4. CD244 (Natural killer cell receptor 2B4): listed by NicheNet v2
5. IGSF21 (Immunoglobulin superfamily member 21): listed by NicheNet v2
6. colony stimulating factor 3 (GCSF): listed by Kirouac 2010

Receptor: CSF3R
Protein name: Granulocyte colony-stimulating factor receptor